Mthfd1 (MGI:MGI:1342005)
Organism: Mus musculus
Type: Gene Ontology causal activity model

Other statements:
- Mthfd1 (located in mitochondrion (part of brain)) [PMID 14651853]
- Mthfd1 (located in mitochondrion (part of liver)) [PMID 14651853]
- Mthfd1 (located in mitochondrion (part of metanephros)) [PMID 14651853]
- Mthfd1 (located in mitochondrion) [PMID 18614015]